EC 3.4.22.61: caspase-8 (BRENDA) (part 4 of 9)
Reaction: strict requirement for Asp at position P1 and has a preferred cleavage sequence of (Leu/Asp/Val)-Glu-Thr-Asp-/-(Gly/Ser/Ala)

Activators (+):
- CTX III, from crude venom of Naja naja atra, induces the activation of caspase-8 as part of the caspase-8-dependent Bid-Bax pathway, overview; Homo sapiens [Chen 2009a]
- Leptospira interrogans induces apoptosis in macrophages and hepatocytes via caspase-8- and caspase-3-dependent pathways; Mus musculus, Homo sapiens [Jin 2009]
- PBOX-21/STI571 induces activation of caspase-8 leading to aopotosis; Mus musculus [Calafat 2009]
- TNF-related apoptosis-inducing ligand and etoposide induce caspase-8 activation, which is inhibited by caspase inhibitor N-carbobenzyloxy-VAD-fluoromethyl ketone, but not by M-791; Homo sapiens [Inoue 2009]
- active caspase-8 is upregulated under irradiation stress, and interleukin-1 does not prevent it when used in pretreatment, overview; Mus musculus [Johnke 2009]
- alpha-trifluoromethyl acyloins TF2 and TF3, i.e. CF3CH(OH)COPh and CF3CH(OH)COCH2Ph, fail to activate caspase-8 in both HSC-2 and HSC-4 cells during 4-24 hours treatment, however, TF2 and TF3 induce apoptotic cell death in human submandibular gland carcinoma cells; Homo sapiens [Ideo 2009]
- caspase-8 activation involves dimerization and subsequent interdomain autoprocessing of caspase-8 zymogens, mechanism, overview. The inactive caspase-8 paralogue FLIPL is able to activate caspase-8 by heterodimerization; Mus musculus [Pop 2011]
- caspase-8 expression is increased in the orbito-frontal cortex 14 days after spared nerve injury of the sciatic nerve, prevented by ozone; Mus musculus [Fuccio 2009]
- caspase-8 expression is induced by Fas, and L-carnitine induces Fas and caspase-8; Mus musculus [Fan 2009]
- caspase-8 integration into cardiolipin-rich domains of the outer mitochondrial membrane results in full activation of this caspase which can then directly access and cleave its substrate Bid; Homo sapiens [Kantari 2011]
- caspase-8 is activated by homodimerization, which also leads to autoproteolytic processing of the enzyme into multiple smaller species; Homo sapiens [Ho 2009]
- caspase-8 is activated downstream of the death receptor signaling or via death receptor-independent pathway; Homo sapiens [Chen 2009d]
- caspase-8 is induced in brain by cerebral ischemia. Upon activation, the cytoplasmic adaptor protein Fas-associated death domain associates with the death domain of Fas, followed by recruitment and activation of caspase-8; Mus musculus [Jia 2009]
- combination of interferon-alpha/TRAIL increases activity significantly; Homo sapiens [Liedtke 2006]
- dexamethasone induces the enzyme in thymus; Mus musculus [French 2009]
- dimerization; Homo sapiens [Fischer 2006]
- engagement of Fas causes a rapid activation of caspase-8, induction of caspase-8 by Fas ligand, FasL, overview. Increased S-glutathionylation of Fas, caspase-8 activity, and cell death in cells lacking Grx1; Homo sapiens [Anathy 2009]
- infection with Trypanosoma cruzi; Mus musculus [Silva 2005]
- irradiation induces TNF-alpha-mediated activation of caspase-8, and apoptosis in hepatocytes. Apoptosis induction is prevented by IkappaB antisense oligonucleotides mediated by suppression of caspases-9 and -3 activation but not of caspase-8 activation, overview; Rattus norvegicus [Guerleyen 2009]
- no activation by methotrexate; Homo sapiens [Chen 2009b]
- no activation of caspase-8 by equol; Homo sapiens [Choi 2009]
- no enzyme activation by natural beta-carboline alkaloids harmalol, harmine, and harmaline, i.e. 1-methyl-4,9-dihydro-3H-beta-carbolin-7-ol, 7-methoxy-1-methyl-9H-beta-carboline, and 7-methoxy-1-methyl-4,9-dihydro-3H-beta-carboline, respectively; Homo sapiens [Abe 2009]
- no induction or activation of caspase-8 by cordycepin in MA-10 mouse Leydig tumor cells, overview; Mus musculus [Jen 2009]
- obatoclax enhances TRAIL-mediated apoptosis, which is accompanied by activation of caspase-8, -9, and -3 and cleavage of Bid. A feedback amplification loop mediated by caspase-3 may contribute to activation of caspase-8 and Bid, overview; Homo sapiens [Huang 2009]
- procaspase-8 activation via self-cleavage, overview; Homo sapiens [Zhao 2010]
- procaspase-8 is cleaved to 41 and 43 kDA fragments for activation, overview; Homo sapiens [Heo 2009]
- rosiglitazone, i.e. BRL, induces procaspase-8 cleavage and activation to caspase-8 leading to apoptosis in breast cancer cells. Rosiglitazone transactivates the FasL promoter gene in a peroxisome proliferator-activated receptor gamma PPARgamma-dependent manner; Homo sapiens [Bonofiglio 2009]
- the antioxidant 7,8-diacetoxy-4-methylcoumarin, DAMC, and its thiocoumarin derivative 7,8-diacetoxy-4-methylthiocoumarin, DAMTC, induce apoptosis by activating caspase-9 and caspase-3 without affecting the activity of caspase-8; Homo sapiens [Goel 2009]
- the interferon regulatory factor 5, IRF-5, induces caspase-8 activation; Homo sapiens [Hu 2009]
- tumor necrosis factor alpha stimulation results in a caspase-8-dependent Her-2 cleavage in MCF-7 breast adenocarcinoma cells defective for nuclear factor kappaB activation; Homo sapiens [Li 2012]
- tumor necrosis factor-related apoptosis-inducing ligand, i.e. Apo2L/TRAIL, is a death messenger that induces apoptosis in many types of human hematological neoplasia including multiple myeloma by inducing activation of caspase-8 and caspase-3. Bortezomib enhances the activating effect on capsase-8; Homo sapiens [Balsas 2009]
- xanthorrhizol does not affect caspase-8; Homo sapiens [Cheah 2009]
- 6'-benzyloxy-4-bromo-2'-hydroxychalcone (compound displays potent cytotoxic properties against human leukaemia cells U-937, HL-60, K-562, NALM-6 and MOLT-3. Application results in significant activation of caspase-8 after 24 h of treatment); Homo sapiens [Saavedra 2019]
- actinomycin D (significantly activates caspase-8); Homo sapiens [Ideo 2009]
- CD95 (FLICE is the first in a cascade of ICE-like proteases activated by CD95. This activation requires a functional CD95 disc); Mus musculus, Homo sapiens [Medema 1997]
- cellular FLIP long form; Mus musculus [Dohrman 2005]
- complement factor 5a (increases caspase-8 activity and expression level of procaspase-8, and increases caspase 8 homologue FLICE-inhibitory protein, cFLIP, activation, C5a stimulation initiated cFLIP cleavage, which increased the 43 kDa active fragment, overview); Homo sapiens [Albrecht 2009]
- edelfosine (i.e. 1-O-octadecyl-2-O-methyl-racglycero-3-phosphocholine, an anti-tumor drug, induces activation of procaspase-8 in T-cell leukemia, specific inhibition of caspase-8 prevents the apoptotic response triggered by edelfosine, overview. The compound induces the generation of the so-called death-inducing signaling complex, DISC, made up of Fas/CD95, FADD, and procaspase-8, in lipid rafts); Homo sapiens [Gajate 2009]
- Fas death domain (FADD, activating caspase-8 via its death-effector domain, DED. FADD dimerizes on binding to Fas, a crucial event that greatly enhances both the FADD-Fas interaction and caspase-8 activation); Homo sapiens [Ho 2009]
- Fas-associated death domain protein-like interleukin-1-beta-converting enzyme-like inhibitory protein, long form (FLIP L, results in a heterodimeric enzyme); Homo sapiens [Boatright 2004]
- FLIPL protein (a catalytically defective caspase-8 paralogue, can interact with caspase-8 to activate its catalytic function); Mus musculus, Homo sapiens [van Raam 2012]
- harmol (i.e. 1-methyl-9H-beta-carbolin-7-ol, a natural beta-carboline plant alkaloid, induces caspase-8 activation); Homo sapiens [Abe 2009]
- homocysteine (induces the enzyme activation 3.5fold in endothelial progenitor cells at 0.2 mM); Homo sapiens [Alam 2009]
- interferon-alpha (increases caspase-8 transcription); Homo sapiens [Liedtke 2006]
- justicidin A; Homo sapiens [Su 2006]
- lithium/SB-415286 (two GSK-3 inhibitor, enhance caspase-8 activity in hepatoma cells, but not in healthy hepatocyte, and increase the sensitivity of the cells to tumor necrosis factor-related apoptosis-inducing ligand, i.e. TRAIL, or CH-11, a CD95 agonistic antibody, which leads to increased apoptosis, the agents have no effect alone, mechanism, overview, 1.5-2.1fold activation of CH-11-induced apoptosis at 20 mM LiCl and 0.025 mM SB-415286); Homo sapiens [Beurel 2009]
- NPI-0052 (the chemotherapeutic agent, i.e. salinosporamide A, a proteasome inhibitor, activates the caspase-8-dependent apoptosis pathway in multiple myeloma cells, it potentiates the apoptosis induced by TNF-alpha, bortezomib, and thalidomide, regulation, overview); Homo sapiens [Fuchs 2009]
- radiation (increases caspase-8 expression and activity); Homo sapiens [Afshar 2006]
- resveratrol (causes activation of caspase-8, which in turn results in modulation of mitochondrial apoptotic machinery to promote apoptosis of rheumatoid arthritis fibroblast-like synoviocytes); Homo sapiens [Byun 2008]
- Sodium citrate (enhances activity); Homo sapiens [Fischer 2006]
- staurosporine; Mus musculus [Papandile 2004]
- TNF-alpha/irradiation (leads to an increase of caspase-8 activity up to 3.2fold within 24 h and up to 4.4fold within 48 h after irradiation, administration of TNF-alpha to non-irradiated hepatocytes does not lead to an increased activity of caspase-8); Rattus norvegicus [Guerleyen 2009]
- Tumor necrosis factor alpha; Homo sapiens [Benoit 2004]
- tumor necrosis factor-alpha (increases activity after 24 h exposure); Rattus norvegicus [Zhu 2006]

Inhibitors (-):
- activity decreases in aged oocytes, compared to young ones; Mus musculus [Papandile 2004]
- as a potential cell migration/adhesion factor, c-src blocks activation of caspase-8 through phosphorylating caspase-8 at Tyr380; Homo sapiens [Zhao 2010]
- both the caspase 3 and 9 inhibitors Z-DEVD-fluoromethylketone and Z-LEHD-fluoromethylketone fail to inhibit the activation of caspase 8; Homo sapiens [Wu 2011]
- high doses of ozone inhibit caspase-8 overexpression; Mus musculus [Fuccio 2009]
- inhibition of caspase-8 enhances the viability of the CHO cells in both batch and fed-batch suspension cultures; Cricetulus griseus [Yun 2007]
- interleukin-1 does not downregulate caspase-8 expression, but reduces apoptosis within the gastrointestinal crypts; Mus musculus [Johnke 2009]
- nitric oxide synthase activity in leukocytes seems to inhibit Fas-induced apoptosis preventing caspase-8 activation; Homo sapiens [Carlucci 2009]
- poly(ADP-ribose) polymerase 1, PARP-1, suppression does not affect procaspase-8 expression, overview; Homo sapiens [Garcia 2009]
- structure-based drug design approach, synthesis of beta-strand urazole ring-containing irreversible peptidomimetic compounds. Z-VAD-fluoromethylketone and the peptidomimetic inhibitors inhibit caspase-8 via a three-step kinetic mechanism, i.e. a rapid equilibrium step, a slow-binding reversible step, and an extremely slow inactivation step, caspase-inhibitor interactions, overview. One of the caspase-8 structures also shows binding at a secondary, allosteric site, providing a possible route to the development of noncovalent small molecule modulators of caspase activity; Homo sapiens [Wang 2010]
- xanthorrhizol does not affect caspase-8; Homo sapiens [Cheah 2009]
- (3S)-3-([[2-(3-carboxypropyl)-1,3-dioxo-8-(2-phenylethyl)-2,3,5,8-tetrahydro-1H-[1,2,4]triazolo[1,2-a]pyridazin-5-yl]carbonyl]amino)-5-[(2,6-dichlorobenzoyl)oxy]-4-oxopentanoic acid; Homo sapiens [Wang 2010]
- (3S)-3-([[2-(3-carboxypropyl)-1,3-dioxo-8-(pyridin-3-yl)-2,3,5,8-tetrahydro-1H-[1,2,4]triazolo[1,2-a]pyridazin-5-yl]carbonyl]amino)-5-[(2,6-dichlorobenzoyl)oxy]-4-oxopentanoic acid; Homo sapiens [Wang 2010]
- (3S)-3-([[2-(3-carboxypropyl)-1,3-dioxo-8-[2-[(thiophen-2-ylacetyl)amino]ethyl]-2,3,5,8-tetrahydro-1H-[1,2,4]triazolo[1,2-a]pyridazin-5-yl]carbonyl]amino)-5-[(2,6-dichlorobenzoyl)oxy]-4-oxopentanoic acid; Homo sapiens [Wang 2010]
- (3S)-3-([[2-(3-carboxypropyl)-8-(2-[[(4-chlorophenyl)acetyl]amino]ethyl)-1,3-dioxo-2,3,5,8-tetrahydro-1H-[1,2,4]triazolo[1,2-a]pyridazin-5-yl]carbonyl]amino)-5-[(2,6-dichlorobenzoyl)oxy]-4-oxopentanoic acid (compound-4 is binding to caspase-8 in a pocket far from the active site); Homo sapiens [Wang 2010]
- (3S)-3-([[2-[2-[(1H-benzimidazol-6-ylcarbonyl)amino]ethyl]-7-(cyclohexylmethyl)-1,3-dioxo-2,3,5,8-tetrahydro-1H-[1,2,4]triazolo[1,2-a]pyridazin-5-yl]carbonyl]amino)-5-[(2,6-dichlorobenzoyl)oxy]-4-oxopentanoic acid; Homo sapiens [Wang 2010]
- (3S)-3-([[2-[2-[(cyclohexylcarbonyl)amino]ethyl]-7-(cyclohexylmethyl)-1,3-dioxo-2,3,5,8-tetrahydro-1H-[1,2,4]triazolo[1,2-a]pyridazin-5-yl]carbonyl]amino)-5-[(2,6-dichlorobenzoyl)oxy]-4-oxopentanoic acid; Homo sapiens [Wang 2010]
- (3S)-3-[[(2-[4-carboxy-2-[(phenylacetyl)amino]butyl]-1,3-dioxo-2,3,5,7,8,9,10,10a-octahydro-1H-[1,2,4]triazolo[1,2-a]cinnolin-5-yl)carbonyl]amino]-5-[(2,6-dichlorobenzoyl)oxy]-4-oxopentanoic acid; Homo sapiens [Wang 2010]
- (3S)-5-[(2,6-dichlorobenzoyl)oxy]-3-[([1,3-dioxo-2-[2-(1H-tetrazol-5-yl)ethyl]-2,3,5,7,8,9,10,10a-octahydro-1H-[1,2,4]triazolo[1,2-a]cinnolin-5-yl]carbonyl)amino]-4-oxopentanoic acid; Homo sapiens [Wang 2010]
- 2'-nitroflavone inhibits caspases and tumor cell growth in diverse tissues, overview; Mus musculus [Cardenas 2009]
- 4-[5-([(3S)-1-[(2,6-dichlorobenzoyl)oxy]-2,5-dioxohexan-3-yl]carbamoyl)-1,3-dioxo-8-(thiophen-2-yl)-5,8-dihydro-1H-[1,2,4]triazolo[1,2-a]pyridazin-2(3H)-yl]butanoic acid; Homo sapiens [Wang 2010]
- Ac-IETD-CHO; Homo sapiens, Mus musculus [van Raam 2012]
- acetyl-AEVD-aldehyde; Homo sapiens [Garcia-Calvo 1998]
- acetyl-Asp-Glu-Val-Asp-al; Cricetulus griseus [Yun 2007]
- acetyl-DEVD-aldehyde; Homo sapiens [Garcia-Calvo 1998]
- acetyl-IETD-aldehyde; Homo sapiens [Garcia-Calvo 1998]
- acetyl-IETD-aldehyde (IC50: 50 nM, covalently modifies the active site C360); Homo sapiens [Watt 1999]
- acetyl-Ile-Glu-Thr-Asp-al; Cricetulus griseus [Yun 2007]
- acetyl-Leu-Glu-His-Asp-al; Cricetulus griseus [Yun 2007]
- acetyl-Val-Asp-Val-Ala-Asp-al (0.01 mM, 80% inhibition); Cricetulus griseus [Yun 2007]
- acetyl-WEHD-aldehyde; Homo sapiens [Garcia-Calvo 1998]
- acetyl-YVAD-aldehyde; Homo sapiens [Garcia-Calvo 1998]
- benzyloxycarbonyl-DEVD-aldehyde (the inhibitor interacts favourably with the enzyme in subsite S4); Homo sapiens [Blanchard 2000]
- benzyloxycarbonyl-IETD-fluoromethyl ketone; Homo sapiens [Jenkins 2004]
- benzyloxycarbonyl-IETD-fluoromethylketone; Homo sapiens, Rattus norvegicus [Chattopadhyay 2010, Binet 2010, Chae 2010, Barca 2010]
- benzyloxycarbonyl-IETD-fluoromethylketone (caspase-8 inhibitor); Canis lupus familiaris [Chen 2010b]
- benzyloxycarbonyl-IETD-fluoromethylketone (specific caspase-8 inhibitor); Candida albicans, Candida parapsilosis, Pichia kudriavzevii [Al-Dhaheri 2010]
- benzyloxycarbonyl-IETD-fluoromethylketone (specific inhibitor of caspase-8); Homo sapiens [Aoyama 2010]
- benzyloxycarbonyl-Ile-Glu-Thr-Asp-fluoromethylketone; Homo sapiens, Cricetulus griseus [Koike 2006, Yun 2007, Chang 2010a]
- benzyloxycarbonyl-L-Asp-2,6-dichlorobenzoyloxymethylketone (pan-caspase inhibitor); Homo sapiens [Ahmed 2010]
- benzyloxycarbonyl-LEHD-fluoromethylketone (a caspase-9 inhibitor, partial inhibition of caspase-8 activation in lung carcinoma cells); Homo sapiens [Abe 2009]
- benzyloxycarbonyl-Leu-Glu-His-Asp-fluoromethylketone; Cricetulus griseus [Yun 2007]
- benzyloxycarbonyl-VAD-fluoromethylketone; Homo sapiens [Grisendi 2010]
- benzyloxycarbonyl-VAD-fluoromethylketone (pan-caspase inhibitor); Candida albicans, Candida parapsilosis, Pichia kudriavzevii, Homo sapiens [Al-Dhaheri 2010, Aoyama 2010]
- benzyloxycarbonyl-Val-Ala-Asp-fluoromethyl ketone; Homo sapiens [Boatright 2004]
- benzyloxycarbonyl-Val-Ala-Asp-fluoromethylketone (t1/2 at 0.001 mM: 2.5 s); Homo sapiens [Garcia-Calvo 1998]
- benzyloxycarbonyl-Val-Asp-Val-Ala-Asp-fluoromethylketone; Cricetulus griseus [Yun 2007]
- benzyloxycarbonyl-valyl-alanyl-aspartic acid (O-methyl)-fluoro-methylketone; Mus musculus [Yu 2004]
- biotin-conjugated valine-alanine-aspartate-fluoromethylketone; Homo sapiens [Bidere 2006]
- c-FLIP; Homo sapiens [Benoit 2004]
- carboxyfluorescein-labeled-LETD-fluoromethylketone; Homo sapiens [Brugnon 2010]
- carboxyfluorescein-LETD-fluoromethylketone; Rattus norvegicus [Barca 2010]
- Cbz-IETD; Mus musculus [Silva 2005]
- Cbz-Val-Ala-Asp[O-methyl]-fluoromethylketone (pan-caspase inhibitor); Mus musculus [Barry 2010]
- cellular FLICE inhibitory protein; Homo sapiens [Darvas 2010]
- cFLIP (a caspase 8 homologue, FLICE-inhibitory protein, acts as a competitive inhibitor to caspase 8 by blocking caspase 8 binding to the death induced signaling complex); Homo sapiens [Albrecht 2009]
- cFLIP (high levels of cFLIP can abrogate caspase-8 activation at the DISC); Homo sapiens [Kantari 2011]
- cowpox serpin CrmA (CrmA, a pox virus-encoded serpin attenuates the ability of FLICE to activate downstrean caspases); Homo sapiens [Muzio 1997]
- cowpox serpin CrmA (Ki below 0.34 nM); Homo sapiens [Garcia-Calvo 1998]
- cowpox serpin CrmA (potent inhibitor); Homo sapiens [Srinivasula 1996]
- CP-IETD-cho; Cricetulus griseus [Zhu 2005]
- CrmA; Homo sapiens [Fischer 2006]
- CrmA (inhibits caspase 8, while mutant CrmAD303A is unable to prevent cleavage of CYLD); Homo sapiens, Mus musculus [O'Donnell 2011]
- FAM-LETD-FMK; Homo sapiens [Gupta 2009]
- Fas-associated death domain-like interleukin 1-converting enzyme-inhibitory proteins (FLIPs, natural inhibitor); Homo sapiens [Jenkins 2004]
- FLIPL protein (i.e. FLICE-like inhibitory protein long, inhibits apoptotic caspase 8 activation. FLIP is homologous to caspase 8 but lacks catalytic residues. FLIP forms a heterodimer with caspase 8, which prevents apoptosis induction. Dynamic ubiquitylation is at least partially responsible for controlling the activation of caspase 8 by FLIPL); Homo sapiens [Oberst 2011]
- FLIPL protein (inhibits cleavage of Bid); Homo sapiens [van Raam 2012]
- IETD-CHO (specific caspase-8 inhibitor); Mus musculus [Eley 2010]
- IETD-fluoromethyl ketone (a caspase-8-specific inhibitor); Homo sapiens [Delloye-Bourgeois 2009]
- IETD-fluoromethylketone; Homo sapiens [Chauhan 2010]

References:
[Garcia-Calvo 1998] Garcia-Calvo, M.; Peterson, E.P.; Leiting, B.; Ruel, R.; Nicholson, D.W.; Thornberry, N.A. Inhibition of human caspases by peptide-based and macromolecular inhibitors (1998), J. Biol. Chem., 273, 32608-32613.
[Muzio 1997] Muzio, M.; Salvesen, G.S.; Dixit, V.M. FLICE induced apoptosis in a cell-free system. Cleavage of caspase zymogens (1997), J. Biol. Chem., 272, 2952-2956.
[Blanchard 2000] Blanchard, H.; Donepudi, M.; Tschopp, M.; Kodandapani, L.; Wu, J.C.; Grutter, M.G. Caspase-8 specificity probed at subsite S(4): crystal structure of the caspase-8-Z-DEVD-CHO complex (2000), J. Mol. Biol., 302, 9-16.
[Watt 1999] Watt, W.; Koeplinger, K.A.; Mildner, A.M.; Heinrikson, R.L.; Tomasselli, A.G.; Watenpaugh, K.D. The atomic-resolution structure of human caspase-8, a key activator of apoptosis (1999), Structure Fold. Des., 7, 1135-1143.
[Medema 1997] Medema, J.P.; Scaffidi, C.; Kischkel, F.C.; Shevchenko, A.; Mann, M.; Krammer, P.H.; Peter, M.E. FLICE is activated by association with the CD95 death-inducing signaling complex (DISC) (1997), EMBO J., 16, 2794-2804.
[Srinivasula 1996] Srinivasula, S.M.; Ahmad, M.; Fernandes-Almeri, T.; Liwack, G.; Alnemri, E.S. Molecular ordering of the Fas-apoptotic pathway: the fas/APO-1 protease Mch5 is a CrmA-inhibitable protease that activates multiple Ced-3/ICE-like cysteien proteases (1996), Proc. Natl. Acad. Sci. USA, 93, 14486-14491.
[Boatright 2004] Boatright, K.M.; Deis, C.; Denault, J.B.; Sutherlin, D.P.; Salvesen, G.S. Activiation of caspases-8 and -10 by FLIP L (2004), Biochem. J., 382, 651-657.
[Benoit 2004] Benoit, V.; Chariot, A.; Delacroix, L.; Deregowski, V.; Jacobs, N.; Merville, M.P.; Bours, V. Caspase-8-dependent HER-2 cleavage in response to tumor necrosis factor alpha stimulation is counteracted by nuclear factor kappaB through c-FLIP-L expression (2004), Cancer Res., 64, 2684-2691.
[Afshar 2006] Afshar, G.; Jelluma, N.; Yang, X.; Basila, D.; Arvold, N.D.; Karlsson, A.; Yount, G.L.; Dansen, T.B.; Koller, E.; Haas-Kogan, D.A. Radiation-induced caspase-8 mediates p53-independent apoptosis in glioma cells (2006), Cancer Res., 66, 4223-4232.
[Bidere 2006] Bidere, N.; Snow, A.L.; Sakai, K.; Zheng, L.; Lenardo, M.J. Caspase-8 Regulation by Direct Interaction with TRAF6 in T Cell Receptor-Induced NF-kappaB Activation (2006), Curr. Biol., 16, 1666-1671.
[Zhu 2006] Zhu, J.; Liu, M.; Kennedy, R.H.; Liu, S.J. TNF-alpha-induced impairment of mitochondrial integrity and apoptosis mediated by caspase-8 in adult ventricular myocytes (2006), Cytokine, 34, 96-105.
[Su 2006] Su, C.L.; Huang, L.L.; Huang, L.M.; Lee, J.C.; Lin, C.N.; Won, S.J. Caspase-8 acts as a key upstream executor of mitochondria during justicidin A-induced apoptosis in human hepatoma cells (2006), FEBS Lett., 580, 3185-3191.
[Jenkins 2004] Jenkins, C.E.; Swiatoniowski, A.; Issekutz, A.C.; Lin, T.J. Pseudomonas aeruginosa exotoxin A induces human mast cell apoptosis by a caspase-8 and -3-dependent mechanism (2004), J. Biol. Chem., 279, 37201-37207.
[Liedtke 2006] Liedtke, C.; Groeger, N.; Manns, M.P.; Trautwein, C. Interferon-alpha enhances TRAIL-mediated apoptosis by up-regulating caspase-8 transcription in human hepatoma cells (2006), J. Hepatol., 44, 342-349.
[Dohrman 2005] Dohrman, A.; Kataoka, T.; Cuenin, S.; Russell, J.Q.; Tschopp, J.; Budd, R.C. Cellular FLIP (long form) regulates CD8+ T cell activation through caspase-8-dependent NF-kappa B activation (2005), J. Immunol., 174, 5270-5278.
[Silva 2005] Silva, E.M.; Guillermo, L.V.; Ribeiro-Gomes, F.L.; De Meis, J.; Pereira, R.M.; Wu, Z.; Calegari-Silva, T.C.; Seabra, S.H.; Lopes, U.G.; Siegel, R.M.; Dosreis, G.A.; Lopes, M.F. Caspase-8 activity prevents type 2 cytokine responses and is required for protective T cell-mediated immunity against Trypanosoma cruzi infection (2005), J. Immunol., 174, 6314-6321.
[Zhu 2005] Zhu, J.; Xiong, L.; Yu, B.; Wu, J. Apoptosis induced by a new member of saponin family is mediated through caspase-8-dependent cleavage of Bcl-2 (2005), Mol. Pharmacol., 68, 1831-1838.
[Fischer 2006] Fischer, U.; Stroh, C.; Schulze-Osthoff, K. Unique and overlapping substrate specificities of caspase-8 and caspase-10 (2006), Oncogene, 25, 152-159.
[Yu 2004] Yu, L.; Alva, A.; Su, H.; Dutt, P.; Freundt, E.; Welsh, S.; Baehrecke, E.H.; Lenardo, M.J. Regulation of an ATG7-beclin 1 program of autophagic cell death by caspase-8 (2004), Science, 304, 1500-1502.
[Papandile 2004] Papandile, A.; Tyas, D.; OMalley, D.M.; Warner, C.M. Analysis of caspase-3, caspase-8 and caspase-9 enzymatic activities in mouse oocytes and zygotes (2004), Zygote, 12, 57-64.
[Koike 2006] Koike, K.; Takaki, A.; Tatsukawa, M.; Suzuki, M.; Shiraha, H.; Iwasaki, Y.; Sakaguchi, K.; Shiratori, Y. Combination of 5-FU and IFNalpha enhances IFN signaling pathway and caspase-8 activity, resulting in marked apoptosis in hepatoma cell lines (2006), Int. J. Oncol., 29, 1253-1261.
[Yun 2007] Yun, C.Y.; Liu, S.; Lim, S.F.; Wang, T.; Chung, B.Y.; Jiat Teo, J.; Chuan, K.H.; Soon, A.S.; Goh, K.S.; Song, Z. Specific inhibition of caspase-8 and -9 in CHO cells enhances cell viability in batch and fed-batch cultures (2007), Metab. Eng., 9, 406-418.
[Byun 2008] Byun, H.S.; Song, J.K.; Kim, Y.R.; Piao, L.; Won, M.; Park, K.A.; Choi, B.L.; Lee, H.; Hong, J.H.; Park, J.; Seok, J.H.; Lee, Y.J.; Kang, S.W.; Hur, G.M. Caspase-8 has an essential role in resveratrol-induced apoptosis of rheumatoid fibroblast-like synoviocytes (2008), Rheumatology, 47, 301-308.
[Fan 2009] Fan, J.P.; Kim, H.S.; Han, G.D. Induction of apoptosis by L-carnitine through regulation of two main pathways in Hepa1c1c 7 cells (2009), Amino Acids, 36, 365-372.
[Abe 2009] Abe, A.; Yamada, H. Harmol induces apoptosis by caspase-8 activation independently on Fas/Fas ligand interaction in human lung carcinoma H596 cells (2009), Anticancer Drugs, 20, 373-381.
[Johnke 2009] Johnke, R.M.; Smith, E.S.; Cariveau, M.J.; Evans, M.J.; Kilburn, J.M.; Bakken, N.T.; Nangami, G.N. Radioprotection of murine gastrointestinal epithelium by interleukin-1alpha involves down-regulation of the apoptotic response (2009), Anticancer Res., 28, 3601-3607.
[Cheah 2009] Cheah, Y.H.; Nordin, F.J.; Tee, T.T.; Azimahtol, H.L.; Abdullah, N.R.; Ismail, Z. Antiproliferative property and apoptotic effect of xanthorrhizol on MDA-MB-231 breast cancer cells (2009), Anticancer Res., 28, 3677-3689.
[Ideo 2009] Ideo, A.; Hashimoto, K.; Shimada, J.; Kawase, M.; Sakagami, H. Type of cell death induced by alpha-trifluoromethyl acyloins in oral squamous cell carcinoma (2009), Anticancer Res., 29, 175-181.
[Calafat 2009] Calafat, M.; Larocca, L.; Roca, V.; Hauk, V.; Pregi, N.; Nesse, A.; Perez Leiros, C. Vasoactive intestinal peptide inhibits tumor necrosis factor-alpha-induced apoptotic events in acinar cells from non-obese diabetic mice submandibular glands (2009), Arthritis Res. Ther., 11, R53.
[Beurel 2009] Beurel, E.; Blivet-Van Eggelpoel, M.J.; Kornprobst, M.; Moritz, S.; Delelo, R.; Paye, F.; Housset, C.; Desbois-Mouthon, C. Glycogen synthase kinase-3 inhibitors augment TRAIL-induced apoptotic death in human hepatoma cells (2009), Biochem. Pharmacol., 77, 54-65.
[Balsas 2009] Balsas, P.; Lopez-Royuela, N.; Galan-Malo, P.; Anel, A.; Marzo, I.; Naval, J. Cooperation between Apo2L/TRAIL and bortezomib in multiple myeloma apoptosis (2009), Biochem. Pharmacol., 77, 804-812.
[Chen 2009a] Chen, X.Y.; Yang, H.X.; Qu, S.F.; Liu, J.; Lv, P.; Xu, J.P.; Xu, K.S. Involvement of p38 and c-Jun N-terminal protein kinase in cardiotoxin III-induced apoptosis of K562 cells (2009), Biol. Pharm. Bull., 32, 583-588.
[Carlucci 2009] Carlucci, F.; Marinello, E.; Tommassini, V.; Pisano, B.; Rosi, F.; Tabucchi, A. A 57-gene expression signature in B-cell chronic lymphocytic leukemia (2009), Biomed. Pharmacother., 63, 663-671.
[Bonofiglio 2009] Bonofiglio, D.; Gabriele, S.; Aquila, S.; Qi, H.; Belmonte, M.; Catalano, S.; Ando, S. Peroxisome proliferator-activated receptor gamma activates fas ligand gene promoter inducing apoptosis in human breast cancer cells (2009), Breast Cancer Res. Treat., 113, 423-434.
[Fuchs 2009] Fuchs, O.; Provaznikova, D.; Marinov, I.; Kuzelova, K.; Spicka, I. Antiproliferative and proapoptotic effects of proteasome inhibitors and their combination with histone deacetylase inhibitors on leukemia cells (2009), Cardiovasc. Hematol. Disord. Drug Targets, 9, 62-77.
[Inoue 2009] Inoue, S.; Browne, G.; Melino, G.; Cohen, G.M. Ordering of caspases in cells undergoing apoptosis by the intrinsic pathway (2009), Cell Death Differ., 16, 1053-1061.
[Choi 2009] Choi, E.J.; Ahn, W.S.; Bae, S.M. Equol induces apoptosis through cytochrome c-mediated caspases cascade in human breast cancer MDA-MB-453 cells (2009), Chem. Biol. Interact., 177, 7-11.
[Goel 2009] Goel, A.; Prasad, A.K.; Parmar, V.S.; Ghosh, B.; Saini, N. Apoptogenic effect of 7,8-diacetoxy-4-methylcoumarin and 7,8-diacetoxy-4-methylthiocoumarin in human lung adenocarcinoma cell line: role of NF-kappaB, Akt, ROS and MAP kinase pathway (2009), Chem. Biol. Interact., 179, 363-374.
[Huang 2009] Huang, S.; Okumura, K.; Sinicrope, F.A. BH3 mimetic obatoclax enhances TRAIL-mediated apoptosis in human pancreatic cancer cells (2009), Clin. Cancer Res., 15, 150-159.
[Chen 2009b] Chen, Y.X.; Lv, W.G.; Chen, H.Z.; Ye, F.; Xie, X. Methotrexate induces apoptosis of human choriocarcinoma cell line JAR via a mitochondrial pathway (2009), Eur. J. Obstet. Gynecol. Reprod. Biol., 143, 107-111.
[Fuccio 2009] Fuccio, C.; Luongo, C.; Capodanno, P.; Giordano, C.; Scafuro, M.A.; Siniscalco, D.; Lettieri, B.; Rossi, F.; Maione, S.; Berrino, L. A single subcutaneous injection of ozone prevents allodynia and decreases the over-expression of pro-inflammatory caspases in the orbito-frontal cortex of neuropathic mice (2009), Eur. J. Pharmacol., 603, 42-49.
[Jen 2009] Jen, C.Y.; Lin, C.Y.; Leu, S.F.; Huang, B.M. Cordycepin induced MA-10 mouse Leydig tumor cell apoptosis through caspase-9 pathway (2009), Evid. Based. Complement Alternat. Med., 2009, 1-10.
[Jia 2009] Jia, J.; Guan, D.; Zhu, W.; Alkayed, N.J.; Wang, M.M.; Hua, Z.; Xu, Y. Estrogen inhibits Fas-mediated apoptosis in experimental stroke (2009), Exp. Neurol., 215, 48-52.
[French 2009] French, C.J.; Spees, J.L.; Zaman, A.K.; Taatjes, D.J.; Sobel, B.E. The magnitude and temporal dependence of apoptosis early after myocardial ischemia with or without reperfusion (2009), FASEB J., 23, 1177-1185.
[Jin 2009] Jin, D.; Ojcius, D.M.; Sun, D.; Dong, H.; Luo, Y.; Mao, Y.; Yan, J. Leptospira interrogans induces apoptosis in macrophages via caspase-8- and caspase-3-dependent pathways (2009), Infect. Immun., 77, 799-809.
[Albrecht 2009] Albrecht, E.A.; Sarma, J.V.; Ward, P.A. Activation by C5a of endothelial cell caspase 8 and cFLIP (2009), Inflamm. Res., 58, 30-37.
[Cardenas 2009] Cardenas, M.G.; Zotta, E.; Marder, M.; Roguin, L.P. In vitro induction of apoptosis and in vivo effects of a flavone nitroderivative in murine mammary adenocarcinoma cells (2009), Int. J. Cancer, 125, 222-228.
[Hu 2009] Hu, G.; Barnes, B.J. IRF-5 is a mediator of the death receptor-induced apoptotic signaling pathway (2009), J. Biol. Chem., 284, 2767-2777.
[Anathy 2009] Anathy, V.; Aesif, S.W.; Guala, A.S.; Havermans, M.; Reynaert, N.L.; Ho, Y.S.; Budd, R.C.; Janssen-Heininger, Y.M. Redox amplification of apoptosis by caspase-dependent cleavage of glutaredoxin 1 and S-glutathionylation of Fas (2009), J. Cell Biol., 184, 241-252.
[Alam 2009] Alam, M.M.; Mohammad, A.A.; Shuaib, U.; Wang, C.; Ghani, U.; Schwindt, B.; Todd, K.G.; Shuaib, A. Homocysteine reduces endothelial progenitor cells in stroke patients through apoptosis (2009), J. Cereb. Blood Flow Metab., 29, 157-165.
[Delloye-Bourgeois 2009] Delloye-Bourgeois, C.; Brambilla, E.; Coissieux, M.M.; Guenebeaud, C.; Pedeux, R.; Firlej, V.; Cabon, F.; Brambilla, C.; Mehlen, P.; Bernet, A. Interference with netrin-1 and tumor cell death in non-small cell lung cancer (2009), J. Natl. Cancer Inst., 101, 237-247.
[Ho 2009] Ho, C.C.; Rideout, H.J.; Ribe, E.; Troy, C.M.; Dauer, W.T. The Parkinson disease protein leucine-rich repeat kinase 2 transduces death signals via Fas-associated protein with death domain and caspase-8 in a cellular model of neurodegeneration (2009), J. Neurosci., 29, 1011-1016.
[Heo 2009] Heo, S.K.; Yun, H.J.; Park, W.H.; Park, S.D. Rhein inhibits TNF-alpha-induced human aortic smooth muscle cell proliferation via mitochondrial-dependent apoptosis (2009), J. Vasc. Res., 46, 375-386.
[Gupta 2009] Gupta, S.; Agrawal, S.; Gollapudi, S. Differential effect of human herpesvirus 6A on cell division and apoptosis among naive and central and effector memory CD4+ and CD8+ T-cell subsets (2009), J. Virol., 83, 5442-5450.
[Chen 2009d] Chen, Y.W.; Lin, G.J.; Chia, W.T.; Lin, C.K.; Chuang, Y.P.; Sytwu, H.K. Triptolide exerts anti-tumor effect on oral cancer and KB cells in vitro and in vivo (2009), Oral Oncol., 45, 562-568.
[Gajate 2009] Gajate, C.; Gonzalez-Camacho, F.; Mollinedo, F. Involvement of raft aggregates enriched in Fas/CD95 death-inducing signaling complex in the antileukemic action of edelfosine in Jurkat cells (2009), PLoS ONE, 4, e5044.
[Guerleyen 2009] Guerleyen, H.; Christiansen, H.; Tello, K.; Dudas, J.; Hermann, R.M.; Rave-Fraenk, M.; Hess, C.F.; Ramadori, G.; Saile, B. Irradiation leads to sensitization of hepatocytes to TNF-alpha-mediated apoptosis by upregulation of IkappaB expression (2009), Radiat. Environ. Biophys., 48, 85-94.
[Garcia 2009] Garcia, S.; Mera, A.; Gomez-Reino, J.J.; Conde, C. Poly(ADP-ribose) polymerase suppression protects rheumatoid synovial fibroblasts from Fas-induced apoptosis (2009), Rheumatology, 48, 483-489.
[Chattopadhyay 2010] Chattopadhyay, R.; Bhattacharyya, A.; Crowe, S.E. Dual regulation by apurinic/apyrimidinic endonuclease-1 inhibits gastric epithelial cell apoptosis during Helicobacter pylori infection (2010), Cancer Res., 70, 2799-2808.
[Chauhan 2010] Chauhan, D.; Singh, A.V.; Ciccarelli, B.; Richardson, P.G.; Palladino, M.A.; Anderson, K.C. Combination of novel proteasome inhibitor NPI-0052 and lenalidomide trigger in vitro and in vivo synergistic cytotoxicity in multiple myeloma (2010), Blood, 115, 834-845.
[Chang 2010a] Chang, K.C.; Lo, C.W.; Fan, T.C.; Chang, M.D.; Shu, C.W.; Chang, C.H.; Chung, C.T.; Fang, S.L.; Chao, C.C.; Tsai, J.J.; Lai, Y.K. TNF-alpha mediates eosinophil cationic protein-induced apoptosis in BEAS-2B cells (2010), BMC Cell Biol., 11, 6-6.
[Grisendi 2010] Grisendi, G.; Bussolari, R.; Cafarelli, L.; Petak, I.; Rasini, V.; Veronesi, E.; De Santis, G.; Spano, C.; Tagliazzucchi, M.; Barti-Juhasz, H.; Scarabelli, L.; Bambi, F.; Frassoldati, A.; Rossi, G.; Casali, C.; Morandi, U.; Horwitz, E.M.; Paolucci, P.; Conte, P.; Dominici, M. Adipose-derived mesenchymal stem cells as stable source of tumor necrosis factor-related apoptosis-inducing ligand delivery for cancer therapy (2010), Cancer Res., 70, 3718-3729.
[Eley 2010] Eley, H.L.; Russell, S.T.; Tisdale, M.J. Mechanism of activation of dsRNA-dependent protein kinase (PKR) in muscle atrophy (2010), Cell. Signal., 22, 783-790.
[Ahmed 2010] Ahmed, K.; Wei, Z.L.; Zhao, Q.L.; Nakajima, N.; Matsunaga, T.; Ogasawara, M.; Kondo, T. Role of fatty acid chain length on the induction of apoptosis by newly synthesized catechin derivatives (2010), Chem. Biol. Interact., 185, 182-188.
[Brugnon 2010] Brugnon, F.; Janny, L.; Communal, Y.; Darcha, C.; Szczepaniak, C.; Pellestor, F.; Vago, P.; Pons-Rejraji, H.; Artonne, C.; Grizard, G. Apoptosis and meiotic segregation in ejaculated sperm from Robertsonian translocation carrier patients (2010), Hum. Reprod., 25, 1631-1642.
[Binet 2010] Binet, F.; Chiasson, S.; Girard, D. Arsenic trioxide induces endoplasmic reticulum stress-related events in neutrophils (2010), Int. Immunopharmacol., 10, 508-512.
[Darvas 2010] Darvas, K.; Rosenberger, S.; Brenner, D.; Fritsch, C.; Gmelin, N.; Krammer, P.H.; Roesl, F. Histone deacetylase inhibitor-induced sensitization to TNFalpha/TRAIL-mediated apoptosis in cervical carcinoma cells is dependent on HPV oncogene expression (2010), Int. J. Cancer, 127, 1384-1392.
[Al-Dhaheri 2010] Al-Dhaheri, R.S.; Douglas, L.J. Apoptosis in Candida biofilms exposed to amphotericin B (2010), J. Med. Microbiol., 59, 149-157.
[Chae 2010] Chae, S.S.; Yoo, C.B.; Jo, C.; Yun, S.M.; Jo, S.A.; Koh, Y.H. Caspases-2 and -8 are involved in the presenilin1/gamma-secretase-dependent cleavage of amyloid precursor protein after the induction of apoptosis (2010), J. Neurosci. Res., 88, 1926-1933.
[Barry 2010] Barry, G.; Fragkoudis, R.; Ferguson, M.C.; Lulla, A.; Merits, A.; Kohl, A.; Fazakerley, J.K. Semliki Forest virus induced endoplasmic reticulum stress accelerates apoptotic death of mammalian cells (2010), J. Virol., 84, 7369-7377.
[Barca 2010] Barca, O.; Carneiro, C.; Costoya, J.A.; Senaris, R.M.; Arce, V.M. Resistance of neonatal primary astrocytes against Fas-induced apoptosis depends on silencing of caspase 8 (2010), Neurosci. Lett., 479, 206-210.
[Aoyama 2010] Aoyama, M.; Kotani, J.; Usami, M. Butyrate and propionate induced activated or non-activated neutrophil apoptosis via HDAC inhibitor activity but without activating GPR-41/GPR-43 pathways (2010), Nutrition, 26, 653-661.
[Chen 2010b] Chen, S.C.; Chen, C.H.; Tioh, Y.L.; Zhong, P.Y.; Lin, Y.S.; Chye, S.M. Para-phenylenediamine induced DNA damage and apoptosis through oxidative stress and enhanced caspase-8 and -9 activities in Mardin-Darby canine kidney cells (2010), Toxicol. In Vitro, 24, 1197-1202.
[Pop 2011] Pop, C.; Oberst, A.; Drag, M.; Van Raam, B.J.; Riedl, S.J.; Green, D.R.; Salvesen, G.S. FLIP(L) induces caspase 8 activity in the absence of interdomain caspase 8 cleavage and alters substrate specificity (2011), Biochem. J., 433, 447-457.
[Wang 2010] Wang, Z.; Watt, W.; Brooks, N.A.; Harris, M.S.; Urban, J.; Boatman, D.; McMillan, M.; Kahn, M.; Heinrikson, R.L.; Finzel, B.C.; Wittwer, A.J.; Blinn, J.; Kamtekar, S.; Tomasselli, A.G. Kinetic and structural characterization of caspase-3 and caspase-8 inhibition by a novel class of irreversible inhibitors (2010), Biochim. Biophys. Acta, 1804, 1817-1831.
[Kantari 2011] Kantari, C.; Walczak, H. Caspase-8 and Bid: caught in the act between death receptors and mitochondria (2011), Biochim. Biophys. Acta, 1813, 558-563.
[van Raam 2012] van Raam, B.J.; Salvesen, G.S. Proliferative versus apoptotic functions of caspase-8 hetero or homo: the caspase-8 dimer controls cell fate (2012), Biochim. Biophys. Acta, 1824, 113-122.
[Wu 2011] Wu, Y.; Wang, D.; Wang, X.; Wang, Y.; Ren, F.; Chang, D.; Chang, Z.; Jia, B. Caspase 3 is activated through caspase 8 instead of caspase 9 during H2O2-induced apoptosis in HeLa cells (2011), Cell. Physiol. Biochem., 27, 539-546.
[Zhao 2010] Zhao, Y.; Sui, X.; Ren, H. From procaspase-8 to caspase-8: revisiting structural functions of caspase-8 (2010), J. Cell. Physiol., 225, 316-320.
[O'Donnell 2011] O'Donnell, M.A.; Perez-Jimenez, E.; Oberst, A.; Ng, A.; Massoumi, R.; Xavier, R.; Green, D.R.; Ting, A.T. Caspase 8 inhibits programmed necrosis by processing CYLD (2011), Nat. Cell Biol., 13, 1437-1442.
[Oberst 2011] Oberst, A.; Green, D.R. It cuts both ways: reconciling the dual roles of caspase 8 in cell death and survival (2011), Nat. Rev. Mol. Cell Biol., 12, 757-763.
[Li 2012] Li, X.; Zhao, Y.; Zhang, Y.; Du, N.; Ren, H. Tumor necrosis factor alpha stimulates Her-2 cleavage by activated caspase-8 (2012), Cell. Physiol. Biochem., 30, 889-897.
[Saavedra 2019] Saavedra, E.; Del Rosario, H.; Brouard, I.; Quintana, J.; Estevez, F. 6-Benzyloxy-4-bromo-2-hydroxychalcone is cytotoxic against human leukaemia cells and induces caspase-8- and reactive oxygen species-dependent apoptosis (2019), Chem. Biol. Interact., 298, 137-145 .